2-Octaprenyl3-methyl-6-methoxy-1,4-benzoquinol (5 repeating units) (cpd15201) in ModelSEED biochemistry

formula C38H58O3, charge 0, mass 562.0

BiGG 2ommbl_5

Formed in:
- S-Adenosyl-L-methionine + 2-Octaprenyl-6-methoxy-1,4-benzoquinol (5 repeating units) <=> S-Adenosyl-homocysteine + H+ + 2-Octaprenyl3-methyl-6-methoxy-1,4-benzoquinol (5 repeating units) (rxn09572)
Consumed in:
- 0.5 O2 + 2-Octaprenyl3-methyl-6-methoxy-1,4-benzoquinol (5 repeating units) <=> 2-Octaprenyl-3-methyl-5-hydroxy-6-methoxy-1,4-benzoquinol (5 repeating units) (rxn09571)